bioW to ytbQ operon
Bacillus subtilis 168, SubtiWiki

Genes in order:
1. bioW (BSU_30240): pimeloyl-CoA synthase
2. bioA (BSU_30230): lysine-8-amino-7-oxononanoate aminotransferase
3. bioF (BSU_30220): 8-amino-7-oxononanoate synthase
4. bioD (BSU_30210): dethiobiotin synthase
5. bioB (BSU_30200): biotin synthase
6. bioI (BSU_30190): cytochrome P450 enzyme
7. ytbQ (BSU_30180): unknown

Repressed by: birA
